Ras1 regulates the Cac1-cAMP signaling pathway in C
Noncanonical Gβ Gib2 Is a Scaffolding Protein Promoting cAMP Signaling through Functions of Ras1 and Cac1 Proteins in Cryptococcus neoformans. Yanli Wang, et al. J Biol Chem. 2014 May 2;289(18):12202-12216. PMC4007421, F7

Ras1 regulates the Cac1-cAMP signaling pathway in C. neoformans. The Ras1 function opposes that of Gpr4/Gpa1. Gpa1, G protein α subunit (, ); Gpg1/2, G protein γ subunits 1 and 2 (); Crg2, cryptococcal regulator of G protein signaling 2 (, ); Pkr1 and Pka1, cAMP-dependent protein kinase regulatory and catalytic subunit, respectively (). TFs denote Nrg1 () and other unknown transcriptional factors.

Automatic matches of the figure's words to Homo sapiens gene names (unchecked): NMUR1, PROKR1, GPR4, TMEM54, CXCL10, EAF2
